fructose-6-phosphate aldolase 1
KEGG ortholog K08313
Symbol: fsaA, mipB
EC: 4.1.2.-

## Functional classification
KEGG Orthology (KO) > Not Included in Pathway or Brite > Unclassified: metabolism > Enzymes with EC numbers

## Genes in model organisms
Escherichia coli K-12 MG1655: fsaA

## Cross-references
COG: COG0176

## References
Schurmann M and Sprenger GA. Fructose-6-phosphate aldolase is a novel class I aldolase from Escherichia coli and is related to a novel group of bacterial transaldolases. J Biol Chem 276:11055-61 (2001) doi:10.1074/jbc.M008061200
